Organism: Methanothrix thermoacetophila (strain DSM 6194 / JCM 14653 / NBRC 101360 / PT) (Methanosaeta thermophila)

Sub-pathway: pyruvate from D-glyceraldehyde 3-phosphate
Step 3 of 5: 2,3-bisphosphoglycerate-independent phosphoglycerate mutase, gene apgM (Mthe_0545), UniProt A0B6L2, EC 5.4.2.12
  (2R)-2-phosphoglycerate = (2R)-3-phosphoglycerate [RHEA:15901]
  Evidence for the pathway: by sequence model
Step 4 of 5: Enolase, gene eno (Mthe_0833), UniProt A0B7E8, EC 4.2.1.11
  (2R)-2-phosphoglycerate = phosphoenolpyruvate + H2O [RHEA:10164]
  Cofactors: Mg(2+)
  Location: Cytoplasm. Secreted. Cell surface
  Evidence for the pathway: by sequence model

Pathway: glycolysis (carbohydrate degradation) in Methanothrix thermoacetophila (strain DSM 6194 / JCM 14653 / NBRC 101360 / PT) (Methanosaeta thermophila).
